Reaction: UMP (MNXM1104823) + Fuc2NAc-PP-Undecaprenyl (MNXM11606) = UDP-N-acetyl fucosamine (MNXM13220) + all-trans-undecaprenyl phosphate (MNXM1371451)
Not balanced or not checked.
Compounds:
- UMP (MNXM1104823; chebi:57865), C9H11N2O9P, charge -2, SMILES O=C1C=CN([C@@H]2O[C@H](COP(=O)([O-])[O-])[C@@H](O)[C@H]2O)C(=O)N1
- Fuc2NAc-PP-Undecaprenyl (MNXM11606; seedM:cpd17098)
- UDP-N-acetyl fucosamine (MNXM13220; seedM:cpd17092)
- all-trans-undecaprenyl phosphate (MNXM1371451; chebi:57654), C55H89O4P, charge -2, SMILES CC(C)=CCC/C(C)=C/CC/C(C)=C/CC/C(C)=C/CC/C(C)=C/CC/C(C)=C/CC/C(C)=C/CC/C(C)=C/CC/C(C)=C/CC/C(C)=C/CC/C(C)=C/COP(=O)([O-])[O-]

The same reaction in each source database:
- ModelSEED: Undecaprenylphosphate + UDP-N-acetyl fucosamine = UMP + Fuc2NAc-PP-Undecaprenyl

Names: Fuc2NAc-PP-undecap synthesis; FUCNAcPPUNDs

Source identifiers: ModelSEED rxn13833
MetaNetX MNXR137751
